EC 1.1.1.373: sulfolactaldehyde 3-reductase (BRENDA)
Reaction: (2S)-2,3-dihydroxypropane-1-sulfonate + NAD+ = (2S)-3-sulfolactaldehyde + NADH + H+
Class: Oxidoreductases > Acting on the CH-OH group of donors > With NAD+ or NADP+ as acceptor
Synonyms: 2,3-dihydroxypropane-1-sulfonate:NAD+ 3-oxidoreductase, 3-sulfolactaldehyde reductase, 3-sulpholactaldehyde reductase, NADH-dependent SLA reductase, SLA reductase, sulfolactaldehyde reductase, yihU
MetaCyc pathways: sulfoquinovose degradation I
BRENDA pathways: sulfoquinovose degradation

Denger, K.; Weiss, M.; Felux, A.; Schneider, A.; Mayer, C.; Spiteller, D.; Huhn, T.; Cook, A.; Schleheck, D. Sulphoglycolysis in Escherichia coli K-12 closes a gap in the biogeochemical sulphur cycle (2014), Nature, 507, 114-117.
Organisms: Escherichia coli, Escherichia coli MG1655
Protein: yihU (P0A9V8) [Escherichia coli, Escherichia coli MG1655]
Natural substrates and products: 3-sulfolactaldehyde + NADH + H+ <=> 2,3-dihydroxypropane-1-sulfonate + NAD+ [Escherichia coli, Escherichia coli MG1655]; NADP+ is not a substrate [Escherichia coli, Escherichia coli MG1655]
Cofactors: NAD+ [Escherichia coli]; NADH [Escherichia coli]
Source tissue: culture condition:6-deoxy-6-sulfoglucose-grown cell [Escherichia coli]
Names used: 3-sulpholactaldehyde reductase [Escherichia coli]; SLA reductase [Escherichia coli]

Sharma, M.; Abayakoon, P.; Lingford, J.; Epa, R.; John, A.; Jin, Y.; Goddard-Borger, E.; Davies, G.; Williams, S. Dynamic structural changes accompany the production of dihydroxypropanesulfonate by sulfolactaldehyde reductase (2020), ACS Catal., 10, 2826-2836 .
Organisms: Escherichia coli
Protein: yihU (P0A9V8)
Reaction and mechanism: 2,3-dihydroxypropane-1-sulfonate + NAD+ = 2-hydroxy-3-oxopropane-1-sulfonate + NADH + H+ (rapid equilibrium sequential Bi-Bi mechanism, dynamic domain movements occurs during catalysis. A conserved sulfonate pocket in SLA reductase recognizes the sulfonate oxygens through hydrogen bonding to Asn174, Ser178, and the backbone amide of Arg123, along with an ordered water molecule)
Natural substrates and products: (S)-3-sulfolactaldehyde + NADH + H+ -> (S)-2,3-dihydroxypropane-1-sulfonate + NAD+; 2-hydroxy-3-oxopropane-1-sulfonate + NADH + H+ <=> 2,3-dihydroxypropane-1-sulfonate + NAD+
Substrates and products: the SLA reductase shows no detectable activity on the analogous glycolytic intermediate glyceraldehyde-3-phosphate. Substrate binding analysis
Cofactors: cofactor binding analysis; NAD+; NADH; NADH (dependent on)
Inhibitors (-): hexahydro-NADH; hexahydronicotinamide adenine dinucleotide; modified NADH analogues are inhibitors of YihU; tetrahydro-NADH; tetrahydronicotinamide adenine dinucleotide
Ki: 1.81 mM for tetrahydronicotinamide adenine dinucleotide (wild type enzyme, at pH 8.0 and 30°C); 4.63 mM for hexahydronicotinamide adenine dinucleotide (wild type enzyme, at pH 8.0 and 30°C)
IC50: 4.03 mM for tetrahydro-NADH (wild-type enzyme, pH and temperature not specified in the publication); 4.03 mM for tetrahydronicotinamide adenine dinucleotide (wild type enzyme, at pH 8.0 and 30°C); 10.3 mM for hexahydro-NADH (wild-type enzyme, pH and temperature not specified in the publication); 10.3 mM for hexahydronicotinamide adenine dinucleotide (wild type enzyme, at pH 8.0 and 30°C)
KM: kinetics analysis and kinetic mechanism, overview; 0.009 mM for NADH (enzyme mutant R123G, pH and temperature not specified in the publication); 0.009 mM for NADH (mutant enzyme R123G, at pH 8.0 and 30°C); 0.023 mM for NADH (enzyme mutant T124G, pH and temperature not specified in the publication); 0.023 mM for NADH (mutant enzyme T124G, at pH 8.0 and 30°C); 0.082 mM for NADH (wild type enzyme, at pH 8.0 and 30°C); 0.082 mM for NADH (wild-type enzyme, pH and temperature not specified in the publication); 0.123 mM for NADH (enzyme mutant G122S, pH and temperature not specified in the publication); 0.123 mM for NADH (mutant enzyme G122S, at pH 8.0 and 30°C); 0.3 mM for (S)-3-sulfolactaldehyde (wild type enzyme, at pH 8.0 and 30°C); 0.3 mM for 2-hydroxy-3-oxopropane-1-sulfonate (wild-type enzyme, pH and temperature not specified in the publication); 1.63 mM for 2-hydroxy-3-oxopropane-1-sulfonate (enzyme mutant G122S, pH and temperature not specified in the publication); 1.63 mM for (S)-3-sulfolactaldehyde (mutant enzyme G122S, at pH 8.0 and 30°C); 5.74 mM for 2-hydroxy-3-oxopropane-1-sulfonate (enzyme mutant T124G, pH and temperature not specified in the publication); 5.74 mM for (S)-3-sulfolactaldehyde (mutant enzyme T124G, at pH 8.0 and 30°C); 7.99 mM for 2-hydroxy-3-oxopropane-1-sulfonate (enzyme mutant R123G, pH and temperature not specified in the publication); 7.99 mM for (S)-3-sulfolactaldehyde (mutant enzyme R123G, at pH 8.0 and 30°C)
kcat: 12.7 s-1 for NADH (enzyme mutant T124G, pH and temperature not specified in the publication); 12.7 s-1 for NADH (mutant enzyme T124G, at pH 8.0 and 30°C); 22.1 s-1 for NADH (enzyme mutant R123G, pH and temperature not specified in the publication); 22.1 s-1 for NADH (mutant enzyme R123G, at pH 8.0 and 30°C); 27 s-1 for 2-hydroxy-3-oxopropane-1-sulfonate (enzyme mutant T124G, pH and temperature not specified in the publication); 27 s-1 for (S)-3-sulfolactaldehyde (mutant enzyme T124G, at pH 8.0 and 30°C); 68 s-1 for 2-hydroxy-3-oxopropane-1-sulfonate (enzyme mutant R123G, pH and temperature not specified in the publication); 68 s-1 for (S)-3-sulfolactaldehyde (mutant enzyme R123G, at pH 8.0 and 30°C); 71 s-1 for 2-hydroxy-3-oxopropane-1-sulfonate (enzyme mutant G122S, pH and temperature not specified in the publication); 71 s-1 for (S)-3-sulfolactaldehyde (mutant enzyme G122S, at pH 8.0 and 30°C); 178 s-1 for NADH (enzyme mutant G122S, pH and temperature not specified in the publication); 178 s-1 for NADH (mutant enzyme G122S, at pH 8.0 and 30°C); 332 s-1 for 2-hydroxy-3-oxopropane-1-sulfonate (wild-type enzyme, pH and temperature not specified in the publication); 332 s-1 for (S)-3-sulfolactaldehyde (wild type enzyme, at pH 8.0 and 30°C); 548 s-1 for NADH (wild-type enzyme, pH and temperature not specified in the publication); 548 s-1 for NADH (wild type enzyme, at pH 8.0 and 30°C)
kcat/KM: 4.7 mM-1 s-1 for 2-hydroxy-3-oxopropane-1-sulfonate (enzyme mutant T124G, pH and temperature not specified in the publication); 4.7 mM-1 s-1 for (S)-3-sulfolactaldehyde (mutant enzyme T124G, at pH 8.0 and 30°C); 8.5 mM-1 s-1 for 2-hydroxy-3-oxopropane-1-sulfonate (enzyme mutant R123G, pH and temperature not specified in the publication); 8.5 mM-1 s-1 for (S)-3-sulfolactaldehyde (mutant enzyme R123G, at pH 8.0 and 30°C); 43 mM-1 s-1 for (S)-3-sulfolactaldehyde (mutant enzyme G122S, at pH 8.0 and 30°C); 43.6 mM-1 s-1 for 2-hydroxy-3-oxopropane-1-sulfonate (enzyme mutant G122S, pH and temperature not specified in the publication); 552.2 mM-1 s-1 for NADH (enzyme mutant T124G, pH and temperature not specified in the publication); 570 mM-1 s-1 for NADH (mutant enzyme T124G, at pH 8.0 and 30°C); 1090 mM-1 s-1 for (S)-3-sulfolactaldehyde (wild type enzyme, at pH 8.0 and 30°C); 1106.7 mM-1 s-1 for 2-hydroxy-3-oxopropane-1-sulfonate (wild-type enzyme, pH and temperature not specified in the publication); 1447.2 mM-1 s-1 for NADH (enzyme mutant G122S, pH and temperature not specified in the publication); 1450 mM-1 s-1 for NADH (mutant enzyme G122S, at pH 8.0 and 30°C); 2360 mM-1 s-1 for NADH (mutant enzyme R123G, at pH 8.0 and 30°C); 2455.6 mM-1 s-1 for NADH (enzyme mutant R123G, pH and temperature not specified in the publication); 6682.9 mM-1 s-1 for NADH (wild-type enzyme, pH and temperature not specified in the publication); 6720 mM-1 s-1 for NADH (wild type enzyme, at pH 8.0 and 30°C)
Function: evolution (based on conserved sequence motifs, enzyme SLA reductase is assigned to the beta-hydroxyacid dehydrogenase (beta-HAD) family, comparisons of typical sequence motifs. SLA reductases form a separate subgroup with conserved sulfonate substrate-binding sequence at residues 122-124 (YihU numbering). SLA reductases share beta-HAD sequence motifs but possess a unique sulfonate substrate-binding sequence (extended motif-2 [D/EVPVGRTXX-XAXXG])); a conserved sulfonate pocket in SLA reductase recognizes the sulfonate oxygens through hydrogen bonding to Asn174, Ser178, and the backbone amide of Arg123, along with an ordered water molecule. This triad of residues distinguishes these enzymes from classical beta-HADs that act on carboxylate substrates. Determination of the structural basis for cofactor binding and sulfonate recognition, dynamic structural changes occur during catalysis; physiological function (2,3-dihydroxypropanesulfonate (DHPS) is a major sulfur species in the biosphere. One important route for the production of DHPS is sulfoglycolytic catabolism of sulfoquinovose (SQ) through the Embden-Meyerhof-Parnas (sulfo-EMP) pathway. SQ is a sulfonated carbohydrate present in plant and cyanobacterial sulfolipids (sulfoquinovosyl diacylglyceride and its metabolites) and is biosynthesized globally at a rate of around 10 billion tons per annum. The final step in the bacterial sulfo-EMP pathway involves reduction of sulfolactaldehyde (SLA) to DHPS, catalyzed by the NADH-dependent SLA reductase)
Variants: G122S (the mutant shows reduced activity compared to the wild type enzyme); G122S (site-directed mutagenesis, the mutant shows reduced activity compared to wild-type enzyme); R123G (the mutant shows reduced activity compared to the wild type enzyme); R123G (site-directed mutagenesis, the mutant shows reduced activity compared to wild-type enzyme); T124G (the mutant shows reduced activity compared to the wild type enzyme); T124G (site-directed mutagenesis, the mutant shows reduced activity compared to wild-type enzyme)
Subunits: homotetramer (4 * 30000, calculated from amino acid sequence); tetramer (YihU forms a dimer of intimate homodimer pairs. The enzyme exuísts as a tetramer in crystal and in solution. Within the asymmetric unit, each protomer adopts a two-domain architecture containing an N-terminal nucleotide-binding domain (residues 1-164) and a C-terminal helical bundle (residues 165-294) both connected by the long interdomain helix alpha8. The N-terminal domain is composed of a classical alpha/beta Rossmann fold (composed of an extended sheet formed by beta1-6, flanked by alpha1-5 in a three-layered sandwich) appended with an additional beta-alpha-beta motif containing beta7-9 and alpha6. Four interfaces are present within the subunits of the YihU tetramer. Detailed structure analysis, overview)
Molecular weight: 123000 Da (gel filtration)
Crystal structure: apoenzyme, hanging drop vapor diffusion method, using 25% (w/v) PEG (polyethylene glycol) 1500, 0.1 M sodium malonate dibasic monohydrate, imidazole, boric acid buffer pH 4.0. NADH-bound enzyme, hanging drop vapor diffusion method, using 25% (w/v) PEG (polyethylene glycol) 3350, 0.2 M CH3COONH4, 0.1 M Bis-Tris pH 6.5. NADH- and (S)-2,3-dihydroxypropane-1-sulfonate-bound enzyme, hanging drop vapor diffusion method, using 32% (w/v) PEG 3350, 0.2 mM CH3COONH4, 0.1 M Bis-Tris pH 6.5; purified enzyme in its apo and cofactor-bound states, as well as in ternary complex YihU-NADH-DHPS with the cofactor and product bound in the active site, X-ray diffraction structure determination and analysis
Cloning: expressed in Escherichia coli BL21(DE3) cells; gene yihU, phylogenetic analysis and tree
Purification: Ni-NTA column chromatography and Superdex 75 gel filtration
Names used: 3-sulfolactaldehyde reductase (UniProt); NADH-dependent SLA reductase; SLA reductase; sulfolactaldehyde reductase; yihU